Target family: B-cell lymphoma 2 (Bcl-2) protein family
Class: protein

Members:
- BCL2 apoptosis regulator: BCL2 (BCL2 apoptosis regulator)
- Bcl-2-like 1: BCL2L1 (BCL2 like 1)
- Bcl-2-like 2: BCL2L2 (BCL2 like 2)
- MCL1 apoptosis regulator, BCL2 family member: MCL1 (MCL1 apoptosis regulator, BCL2 family member)